Cep68: innate immunity interactions
Curated in InnateDB. Organism: Mus musculus.

- Cep68 interacts with Tal1 (physical association; Cep68 dna). chromatin immunoprecipitation assay, hematopoietic progenitor cell, hematopoietic cell line, PMID 19346495